ODE bounds submodel (SBML model, repository matthiaskoenig/sbmlutils)

Diauxic Growth Model
Description
Dynamic Flux Balance Analysis of Diauxic Growth in Escherichia coli
The key variables in the mathematical model of the metabolic network are the glucose concentration (Glcxt), the acetate concentration (Ac), the biomass concentration (X), and the oxygen concentration (O2) in the gas phase.
This file has been produced by Matthias Koenig.
Copyright © 2017 Matthias Koenig
Redistribution and use of any part of this model, with or without modification, are permitted provided that the following conditions are met:
Redistributions of this SBML file must retain the above copyright notice, this list of conditions and the following disclaimer.
Redistributions in a different form must reproduce the above copyright notice, this list of conditions and the following disclaimer in the documentation and/or other materials provided with the distribution.

Compartments: bioreactor (size 1)

Species
- glucose: symbol Glcxt; initial 10.8

Rules and equations
- ub_vGlcxt = Vmax_vGlcxt * Glcxt / (Km_vGlcxt + Glcxt)

Parameters
Vmax_vGlcxt = 15 10^-3 mole 3600*second^-1 gram^-1; Km_vGlcxt = 0.015 10^-3 mole litre^-1